One subsystem of OptFlux repository model iAP358, a genome-scale metabolic model of an organism that the file does not name: 4 reactions.

1. aldB
   2-acetolactate <=> CO2 + 2-acetoin  (cytoplasm)

2. butB
   H(+) + 2-acetoin + NADH <=> (R,R)-butane-2,3-diol + NAD(+)  (cytoplasm)

3. chem
   O2 + 2-acetolactate => CO2 + diacetyl  (cytoplasm)

4. butA
   H(+) + NADH + diacetyl => 2-acetoin + NAD(+)  (cytoplasm)

Subsystem: Butanoate metabolism